Equation: (2R)-3-(3,4-dihydroxyphenyl)lactate + (E)-caffeoyl-CoA = (R)-rosmarinate + CoA
Left side:
- (2R)-3-(3,4-dihydroxyphenyl)lactate: CHEBI:71492; formula C9H9O5, charge -1; SMILES O=C([O-])[C@H](O)Cc1ccc(O)c(O)c1
- (E)-caffeoyl-CoA [trans-caffeoyl-CoA(4−)]: CHEBI:87136; formula C30H38N7O19P3S, charge -4; SMILES CC(C)(COP(=O)([O-])OP(=O)([O-])OC[C@H]1O[C@@H](n2cnc3c(N)ncnc32)[C@H](O)[C@@H]1OP(=O)([O-])[O-])[C@@H](O)C(=O)NCCC(=O)NCCSC(=O)/C=C/c1ccc(O)c(O)c1
Right side:
- (R)-rosmarinate: CHEBI:71493; formula C18H15O8, charge -1; SMILES O=C(/C=C/c1ccc(O)c(O)c1)O[C@H](Cc1ccc(O)c(O)c1)C(=O)[O-]
- CoA [coenzyme A(4−)]: CHEBI:57287; formula C21H32N7O16P3S, charge -4; SMILES CC(C)(COP(=O)([O-])OP(=O)([O-])OC[C@H]1O[C@@H](n2cnc3c(N)ncnc32)[C@H](O)[C@@H]1OP(=O)([O-])[O-])[C@@H](O)C(=O)NCCC(=O)NCCS
Reaction SMILES (left to right): O=C([O-])[C@H](O)CC1=CC=C(O)C(O)=C1.CC(C)(COP(=O)([O-])OP(=O)([O-])OC[C@H]1O[C@@H](N2C=NC3=C2N=CN=C3N)[C@H](O)[C@@H]1OP(=O)([O-])[O-])[C@@H](O)C(=O)NCCC(=O)NCCSC(=O)/C=C/C1=CC(O)=C(O)C=C1>>O=C(/C=C/C1=CC=C(O)C(O)=C1)O[C@H](CC1=CC(O)=C(O)C=C1)C(=O)[O-].CC(C)(COP(=O)([O-])OP(=O)([O-])OC[C@H]1O[C@@H](N2C=NC3=C2N=CN=C3N)[C@H](O)[C@@H]1OP(=O)([O-])[O-])[C@@H](O)C(=O)NCCC(=O)NCCS
Status: approved, chemically balanced.

Enzymes curated in Swiss-Prot (2 proteins, 2 organisms):
- Coleus scutellarioides (Coleus) (Plectranthus scutellarioides): RAS (A0PDV5; experimental; PMID:17047986, PMID:21318289)
- Melissa officinalis (Lemon balm): RAS (G0LD36; experimental; PMID:21354582)

Literature: PMID:21354582

Enzyme classification: EC 2.3.1.140, rosmarinate synthase
Gene Ontology function: GO:0050266 rosmarinate synthase activity
Cross-references: MetaCyc RXN-7633; KEGG R03374
Rhea entry RHEA:22344.
